# Elzasonan citrate (USAN)
KEGG drug D03982

Properties
- Formula: C22H23Cl2N3OS. C6H8O7
- Exact mass: 639.1209
- Mol weight: 640.53

Efficacy
- Antidepressant, Serotonin receptor antagonist

Targets
- HTR1B
- HTR1D

Pathways of the targets
- Neuroactive ligand-receptor interaction (hsa04080)
- Serotonergic synapse (hsa04726)

Interactions
- Drug interaction

Class
- Analgesic
- DG01518  5-HT1B/1D-receptor agonist

Classification
- Drug groups > Analgesic > DG01518  5-HT1B/1D-receptor agonist > DG01314  Elzasonan
- Target-based classification of drugs > G Protein-coupled receptors > Rhodopsin family > Serotonin > HTR1B
- Target-based classification of drugs > G Protein-coupled receptors > Rhodopsin family > Serotonin > HTR1D

Comment
- Chemical structure group: DG01314

Cross-references
- CAS: 361343-20-6
- PubChem: 47205965
- LigandBox: D03982
